AMP biosynthesis via salvage pathway in Streptomyces griseus subsp. griseus (strain JCM 4626 / CBS 651.72 / NBRC 13350 / KCC S-0626 / ISP 5235)

Class: Purine metabolism

Sub-pathway: AMP from ADP
Step 1 of 1: Adenylate kinase, gene adk (SGR_2813), UniProt B1W3Y6, EC 2.7.4.3
  AMP + ATP = 2 ADP [RHEA:12973]
  Location: Cytoplasm
  Function: Catalyzes the reversible transfer of the terminal phosphate group between ATP and AMP. Plays an important role in cellular energy homeostasis and in adenine nucleotide metabolism.
  Evidence for the pathway: by sequence model
